Peptidoglycan recycling in Stenotrophomonas maltophilia (strain K279a)

Class: Cell wall biogenesis

Member: Beta-hexosaminidase, gene nagZ (Smlt3538), UniProt B2FPW9, EC 3.2.1.52
  Hydrolysis of terminal non-reducing N-acetyl-D-hexosamine residues in N-acetyl-beta-D-hexosaminides.
  Location: Cytoplasm
  Evidence for the pathway: by sequence model
